# 3beta-Hydroxy-15,16-epoxydolabrene
KEGG compound C22010

Reactions
- 15,16-Epoxydolabrene + Oxygen + [Reduced NADPH---hemoprotein reductase] <=> 3beta-Hydroxy-15,16-epoxydolabrene + H2O + [Oxidized NADPH---hemoprotein reductase] (R12225, EC 1.14.14.159)
